Targeting Chemokine Receptor CCR1 as a Potential Therapeutic Approach for Multiple Myeloma
Targeting Chemokine Receptor CCR1 as a Potential Therapeutic Approach for Multiple Myeloma. Annette Gilchrist, et al. Front Endocrinol (Lausanne). 2022;13:846310. PMC8991687, F1

Bone and Tumor Microenvironment. Bone and Tumor Microenvironment. BME produces RANKL, IL-3, and MIP-1α (CCL3) for OC activation. RANKL leads to the inhibition of OC apoptosis. IFN Type 1 secreted by MM cells favors MM growth and immunosuppression. CCL3 secreted by MM cells activate the MAPK pathway, further stimulating osteoclastogenesis. MM cells can inhibit OB differentiation with sclerostin and DKK1 by dysregulating the Wnt signaling pathway; an essential pathway for osteoblastogenesis. MM cells also secrete sFRP-2 which suppresses OB differentiation. MM cells inhibit Runx-2 in OB precursors and thus inhibit OB maturation. MM cells inhibit osteocytes via abnormal apoptosis by Notch signaling which is sustained by TNF-α. Crosstalk between BMSCs and MM cells induce pro-osteoclastogenic factors such as IL-6. MM cell secretion of CCL3 binds to CCR1 and CCR5 on OCs, enhancing OC activity.

Candidate Homo sapiens genes, from OCR of the figure and alias matching: RUNX2, CCL3, DKK1, SFRP2
